FUNCTIONAL ACTIVITY OF THE NOVEL ALZHEIMER’S AMYLOID B–PEPTIDE INTERACTING DOMAIN (ABID) IN THE APP AND BACE1 PROMOTER SEQUENCES AND IMPLICATIONS IN ACTIVATING APOPTOTIC GENES AND IN AMYLOIDOGENESIS
FUNCTIONAL ACTIVITY OF THE NOVEL ALZHEIMER’S AMYLOID β–PEPTIDE INTERACTING DOMAIN (AβID) IN THE APP AND BACE1 PROMOTER SEQUENCES AND IMPLICATIONS IN ACTIVATING APOPTOTIC GENES AND IN AMYLOIDOGENESIS. Jason A. Bailey, et al. Gene. ;488(1-2):13-22. PMC3372404, F7

A. Non–cytotoxic pathway. Aβ levels are insufficient to significantly activate apoptotic genes such as TP53 and the “cell death pair response” of upregulated ASCL1 and downregulated OLIG2 through their AβID sequences. These levels maintain APP and BACE1 at non–pathogenic levels. B. Cytotoxic pathway. Aβ levels and resulting APP and BACE1 production are stimulated by conditions such as metal–induced oxidation (ROS), which ultimately results in increased production of Aβ peptides. The levels of Aβ are sufficient to significantly increase levels of p53 and induce the “cell death pair response” of upregulated ASCL1 and downregulated OLIG2. Additional Aβ is produced beyond what is required for physiological function, and the excess Aβ becomes deposited as amyloid plaque.
